MNXR137129: Gelatine transport via proton antiport

Reaction: 7 PMF [side 1] + gelatin [side 2] = 7 PMF [side 2] + gelatin [side 1]
Mass and charge balanced. Transport between compartments.
Compounds:
- PMF (MNXM01; mnx:PMF), H, charge 1, SMILES [H+]
- gelatin (MNXM18028; chebi:5291)

The same reaction in each source database:
- ModelSEED rxn12621 (Gelatine transport via proton antiport): 7 H+ [inside] + Gelatin [outside] = 7 H+ [outside] + Gelatin [inside]
